Reaction: 2-oxoglutarate (MNXM1368744) + (2R,3S,4S)-leucocyanidin (MNXM727079) + O2 (MNXM735438) = IdB 1027 (MNXM1372543) + CO2 (MNXM13) + succinate (MNXM25)
Not balanced or not checked.
Compounds:
- 2-oxoglutarate (MNXM1368744; chebi:16810), C5H4O5, charge -2, SMILES O=C([O-])CCC(=O)C(=O)[O-]
- (2R,3S,4S)-leucocyanidin (MNXM727079; chebi:11412), C15H14O7, charge 0, SMILES OC1=CC(O)=C2C(=C1)O[C@H](C1=CC(O)=C(O)C=C1)[C@@H](O)[C@H]2O
- O2 (MNXM735438; chebi:15379), O2, charge 0, SMILES O=O
- IdB 1027 (MNXM1372543; seedM:cpd03502), C15H9O6, charge -1, SMILES O=C1C=C([O-])C2=CC(=O)C(C3=CC=C(O)C(O)=C3)OC2=C1
- CO2 (MNXM13; chebi:16526), CO2, charge 0, SMILES O=C=O
- succinate (MNXM25; chebi:30031), C4H4O4, charge -2, SMILES O=C([O-])CCC(=O)[O-]

The same reaction in each source database:
- ModelSEED: O2 + 2-Oxoglutarate + Resivit = CO2 + Succinate + IdB 1027

Names: RXN-602; reac_843

Source identifiers: ModelSEED rxn30864
MetaNetX MNXR179474
